Organism: Homo sapiens

Regulation collected from pathway and interaction resources:
- MYC (Myc proto-oncogene protein) activates [this gene product] [SPIKE; PMID 17093053]
- Signalling regulators without a cited paper, each acts on [this gene product]: TRIM24 [PhosphoPoint]
- Binding partners, no direction known: BRD7 [HPRD, SPIKE; PMID 16169070]; CCDC90B [HPRD, SPIKE; PMID 16169070]; CHMP7 [HPRD, SPIKE; PMID 16189514]; COPS6 [HPRD, SPIKE; PMID 16169070]; CRMP1 [HPRD, SPIKE; PMID 16169070]; DDX24 [HPRD, SPIKE; PMID 16169070]; ECH1 [HPRD, SPIKE; PMID 16169070]; EEF1A1 [HPRD, SPIKE; PMID 16169070]; ERG28 [HPRD, SPIKE; PMID 16169070]; GAPDH [HPRD, SPIKE; PMID 16169070, 16713569]; GBP2 [HPRD, SPIKE; PMID 16169070]; GDF9 [HPRD, SPIKE; PMID 16169070]; IGSF21 [HPRD, SPIKE; PMID 16169070, 17145710]; LNX1 [HPRD, HuRI, InnateDB, IntAct, SPIKE; PMID 16189514, 29892012, 32296183, 16713569]; LRIF1 [HPRD, SPIKE; PMID 16169070]; MED31 [HPRD, SPIKE; PMID 16169070]; PAFAH1B1 [HINT, HPRD, IntAct, Lit-BM-17; PMID 10727864, 33961781, 28514442, 19622634, 26186194]; PAFAH1B2 [HINT, HPRD, HuRI, IntAct, SPIKE; PMID 33961781, 11522926, 16189514, 32296183]; [this gene product] [HINT, HPRD, HuRI, IntAct; PMID 10727864, 16189514, 21516116, 25416956, 32296183]; PLEKHM1 [HPRD, SPIKE; PMID 16169070]; SDCBP2 [HPRD, HuRI, IntAct, SPIKE; PMID 16189514, 31515488, 32296183]; SETDB1 [HPRD, SPIKE; PMID 16169070]; TLE1 [HPRD, SPIKE; PMID 16169070]; TP53 [HPRD, SPIKE; PMID 16169070, 16713569]; UNC119 [HPRD, SPIKE; PMID 16169070]; XRCC6 [HPRD, SPIKE; PMID 16169070]; ZBTB16 [HPRD, SPIKE; PMID 16169070]; ZHX1 [HPRD, SPIKE; PMID 16169070, 16713569]

Intercellular roles and location: intracellular

Target: PAFAH1B3
Identifier: Q15102
Protein name: Platelet-activating factor acetylhydrolase IB subunit alpha1